Activation pathways of the complement system
The good, the bad, and the opportunities of the complement system in neurodegenerative disease. Nicole D. Schartz, et al. J Neuroinflammation. 2020;17:354. PMC7690210, F1

Activation pathways of the complement system. The complement system is activated by the classical, lectin, or alternative pathways. The classical pathway is activated when the C1 complex composed of C1q, C1r2, and C1s2, binds to apoptotic cells, neuronal blebs, fibrillar amyloid beta (fAβ), hyperphosphorylated tau, or antigen-antibody complexes via C1q. The lectin pathway is activated when mannan-binding lectin (MBL) in complex with MASP1/2 binds to microbial carbohydrates. Both pathways create the C3 convertase by cleaving C4 and C2 to form C4b2b. C3 is cleaved to form C3a, which promotes chemotaxis and activation of microglia via C3aR, and C3b can be cleaved to iC3b (by co-factors and factor I, not shown) to promote opsonization, or bind to C4b2b to form the C5 convertase (C4b2b3b). C5 is cleaved to form C5a, a potent inflammatory effector that acts through C5aR1 to promote chemotaxis and glial activation, and C5b, which binds to C6, C7, C8, and C9 to form the membrane attack complex (MAC) to permeate cell membrane and promote lysis. The alternative pathway can be activated when spontaneous hydrolysis of C3 to C3-H2O enables factors B and D to generate the C3 convertase (C3(H2O)Bb), which then cleaves other C3 molecules to C3b. The alternative pathway also forms an amplification loop for the other complement pathways, when factor B binds to C3b and is cleaved by factor D to form C3bBb which continues to cleave C3 to enhance the effect of activation. This also enables the C3bBb3b, alternative pathway C5 convertase, to cleave C5, releasing C5a and leading to the formation of the MAC

Possible Homo sapiens genes, matched automatically to the figure's text: C3, MASP1, MASP2, C2, C4A, C5, C6, C9
